Curated chemical-gene interactions, Comparative Toxicogenomics Database
Organism: Mus musculus

Effects on cell and tissue processes:
- Chloroquine inhibits the reaction [[Cisplatin affects lipid catabolic process] which results in increased oxidation of the compound], in Organ of Corti, Hair Cells, Auditory, Outer, Cell Line, Intracellular Space (PMID 34302894)
- [Cisplatin affects lipid catabolic process] which results in increased oxidation of the compound, in Organ of Corti, Hair Cells, Auditory, Outer, Cell Line, Intracellular Space (PMID 34302894)
- ferrostatin-1 inhibits the reaction [[Cisplatin affects lipid catabolic process] which results in increased oxidation of the compound], in Organ of Corti, Hair Cells, Auditory, Outer, Cell Line, Intracellular Space (PMID 34302894)

Compound: C11-BODIPY(581-591) (MeSH C120421)
